A compound

[Properties]
* Formula: C12H19N6OP
* Exact mass: 294.1358
* Mol weight: 294.29

[Classification]
* Pesticides > Obsolete pesticides > Fungicides > Organophosphorus fungicides

The compound described above: Triamiphos
KEGG compound C18927

[Cross-references]
* CAS: 1031-47-6
* PubChem: 124489599
* ChEBI: 82069
